Pathway: L-leucine biosynthesis
Organism: Marinobacter nauticus (strain ATCC 700491 / DSM 11845 / VT8) (Marinobacter aquaeolei)

Class: Amino-acid biosynthesis

Sub-pathway: L-leucine from 3-methyl-2-oxobutanoate
Step 2 of 4: 3-isopropylmalate dehydratase large subunit, gene leuC (Maqu_1565), UniProt A1U0Y0, EC 4.2.1.33
  (2R,3S)-3-isopropylmalate = (2S)-2-isopropylmalate [RHEA:32287]
  Cofactors: [4Fe-4S] cluster
  Evidence for the pathway: by sequence model
Step 2 of 4: 3-isopropylmalate dehydratase small subunit, gene leuD (Maqu_1564), UniProt A1U0X9, EC 4.2.1.33
  (2R,3S)-3-isopropylmalate = (2S)-2-isopropylmalate [RHEA:32287]
  Evidence for the pathway: by sequence model
